Increase, Cell death leads to Loss of olfactory function
Key event relationship 3508, AOP-Wiki
Upstream event: Increase, Cell death
Downstream event: Loss of olfactory function

Taxa (evidence): rodents (high), humans (high)
Life stages: All life stages (high)
Sex: Unspecific (high)

Part of:
- Inhibition, cytochrome oxidase leads to Loss of olfactory function (AOP 574)

Description:
In the nose, increases in cell death lead to loss of olfactory function due to loss of sensory cells. Loss of olfactory function includes hyposomia (reduced sense of smell), anosomia (loss of odor perception), dysomia (distorted odor perception) or paralysis (temporary loss of odor perception) in humans (Stevenson 2010; Goyak and Lewis 2021). Loss of olfactory function is generally due to damage leading to the inhibition of the activation of odorant receptors or inhibition of neural signalling. Olfactory sensory neurons contain an odorant receptor for odor detection, from a G protein-coupled protein from a diversity of odor receptor genes. Activated olfactory neurons induce a neural signal to a region of the olfactory bulb where olfactory sensory neurons that express the same odorant receptor converge (for overview see Lledo et al. 2005).

Evidence collection:
This Key Event Relationship was developed as part of an Environmental Protection Agency effort to represent putative AOPs from peer-reviewed literature which were heretofore unrepresented in the AOP-Wiki. Goyak and Lewis (2021) focused on identifying Adverse Outcome Pathways that linked hydrogen sulfide exposure to adverse outcomes by using a comparative weight of evidence assessment from selected advisory agency reviews, and provided initial network analysis.
Cited empirical studies are focused on increased cell death and resulting loss of olfactory function in mammals, in support of development of AOP 574 for Goyak and Lewis (2021) content.
Authors of KER 3508 did a further evaluation of published peer-reviewed literature to provide additional evidence in support of the key event relationship.

Biological plausibility:
Increased cell death and resulting loss of olfactory function have been investigated by addition of toxicants to induce trauma in laboratory mammals, with a marked preference for inhaled toxicants in order to focus injury on nasal tissues. Evidence from histological and behavioral studies show a consistent response in increased cell death leading to loss of olfactory function, particularly in ability of rodents to avoid odors.

Empirical evidence:
Species | Duration | Dose | Increase cell death? | Loss of olfactory function? | Summary | Citation
Laboratory mice (Mus muculus) | 18 day | 136 mM cadmium chloride via nasal installation twice. | yes | yes | Female OF1 mice exposed to cadmium chloride had increased nasal cell death starting at day 4 by statistically significant decreased tissue thickness, leading to loss of olfactory function (hyposmia) starting at day 4 by statistically significant inability to avoid butanol odor; at day 18 regeneration had allowed recovery so that there was no statistically significant difference between control and exposed mice to avoid butanol odor. | Bondier et al. (2008)
Laboratory mice (Mus musculus) | 7 days | 0.35 mg/kg/ bw/d rotenone via intranasal administration. | yes | yes | Female BALB/c mice exposed to rotenone had increased nasal cell death at day 7 by statistically significant decreased dopaminergic neurons, leading to loss of olfactory function (hyposmia) starting at day 7; control mice showed statistically significant ability to avoid undiluted and 25% butyric acid, while exposed mice only showed statistically significant ability to avoid undiluted butyric acid. | Sasajima et al. (2015)
Laboratory rats (Rattus norvegicus) | 28 days | 20 cycles of 20 ul/animal/daily dose cigarette smoke solution intranasally. | yes | yes | Male C57BL/6 mice exposed to cigarette smoke solution had increased nasal cell death starting at day 1 by statistically significant less olfactory epithelium cells, leading to loss of olfactory function (hyposmia) by habituation/dishabituation test, control mice showed predicted response in which investigation time response to odorless compound decreased during repeated trials, followed by increased investigation time to propyl propionate, exposed mice showed statistically significant difference to control in investigation time to propyl propionate by failing to distinguish from odorless compound on day 1 and 7; by day 14 recovery of olfactory function had occurred as measured by no difference between control and exposed mice in investigation time to propyl propionate. | Ueha et al. (2016)

Taxonomic applicability:
Life Stage: Applies to all life stages after development of the nose.
Sex: Applies to both males and females.
Taxonomic: Primarily studied in humans and laboratory rodents. Plausible for most mammals due to similar nose architecture. Olfaction is important across the animal kingdom, with evolutionarily conserved olfactory receptor genes, receptor cell morphology, and intracellular signalling pathways (Ache and Young 2005).

References:
Ache, B.W. and Young, J.M. 2005. Olfaction: Diverse Species, Conserved Principles. Neuron 48: 417–430.
Bondier, J.-R., Michel, G., Propper, A., and Badot, P.-M. 2008. Harmful Effects of Cadmium on Olfactory System in Mice. Inhalation Toxicology, 20(13): 1169-1177.
Goyak, K.O. and Lewis, R.J. 2021. Application of adverse outcome pathway networks to integrate mechanistic data informing the choice of a point of departure for hydrogen sulfide exposure limits. Critical Reviews in Toxicology 51(3): 193-208.
Lledo, P.-M., Gheusi, G., and Vincent, J.D. 2005. Information Processing in the Mammalian Olfactory System. Physiological Reviews 85: 281-317.
Sasajima, H., Miyazono, S., Noguchi, T., and Kashiwayanagi, M. 2015. Intranasal administration of rotenone in mice attenuated olfactory functions through the lesion of dopaminergic neurons in the olfactory bulb. NeuroToxicology. 51:106–115.
Stevenson, R.J. 2010. An initial evaluation of the functions of human olfaction. Chemical Senses. 35(1): 3–20.
Ueha, R., Ueha, S., Kondo, K., Sakamoto, T., Kikuta, S., Kanaya, K., Nishijima, H., Matsushima, K., and Yamasoba, T. 2016. Damage to Olfactory Progenitor Cells Is Involved in Cigarette Smoke-Induced Olfactory Dysfunction in Mice. The American Journal of Pathology 186(3): 579-586.